Candidate Homo sapiens genes, from OCR of the figure and alias matching: DKK1, IGF1, CIPC

Caption: Schematic representation of chemically induced reprogramming of RPE into neural stem cells and into neurons in the brain and retina [12,27,46,93]. Chemically induced reprogramming utilized small molecules that acted on the cellular epigenome (Epi) and on various signaling pathways that control cellular identity (TGFβ, GSK3β, WNT, BMP, NOTCH, PKC, and others). Fh—fetal human; Mn—cynomolgus monkeys (Macaca fascicularis); MPTP hydrochloride—induced Parkinson’s disease model; PPI—implantation into posterior putamen; sphere—free floating conditions; for other abbreviations, refer to Figure 3 and Figure 5. Pathway activators: green color; pathway inhibitors: red color
Paper: Using Small Molecules to Reprogram RPE Cells in Regenerative Medicine for Degenerative Eye Disease. Lyubov A. Rzhanova, et al. Cells. 2024 Dec;13(23). PMC11640686, F6
Pathway figure: Chemically induced reprogramming of RPE into neural stem cells and into neurons in the brain and retina [12,27,46,93]
